Demerecviridae helicase
KEGG ortholog K26869

Functional classification:
  KEGG Orthology (KO) > Not Included in Pathway or Brite > Unclassified: genetic information processing > Viral proteins
